Transcription factor: CTCFL (CCCTC-binding factor like)
Organism: Homo sapiens
Source: CollecTRI
Content: signed transcription factor to target gene interactions collected from curated and text-mined resources

Activated targets (4):
- BAG1 (BAG cochaperone 1): ExTRI, SIGNOR, TRRUST; PMID 18413740
- CTAG1B (cancer/testis antigen 1B): ExTRI, GOA; PMID 16140944, 17260018
- FER (FER tyrosine kinase): ExTRI, NTNU curated; PMID 22223638
- PGR (progesterone receptor): GEREDB; PMID 18195709

Targets with no sign in the literature, counted as activated by default (8):
- MYC (MYC proto-oncogene, bHLH transcription factor): ExTRI, NTNU curated; PMID 18765639
- RBL2 (RB transcriptional corepressor like 2): ExTRI; PMID 21325284
- BRCA1 (BRCA1 DNA repair associated): ExTRI, NTNU curated; PMID 18765639
- MAGEA4 (MAGE family member A4): ExTRI; PMID 21558405
- NOTCH3 (notch receptor 3): ExTRI; PMID 24984200
- PRMT7 (protein arginine methyltransferase 7): ExTRI; PMID 17048991
- GAL3ST1 (galactose-3-O-sulfotransferase 1): ExTRI; PMID 20231363
- CTCFL (CCCTC-binding factor like): ExTRI; PMID 18095639
